MDH3 (SGD:S000002236)
GO-CAM causal activity model. Organism: Saccharomyces cerevisiae S288C.

Annotated activities:
- MDH3 has L-malate dehydrogenase (NAD+) activity [direct assay, mutant phenotype: PMID 1447211, PMID 1986231, PMID 7628449]
- MDH3 has mRNA binding [direct assay: PMID 21124907]
- MDH3 acts in fatty acid beta-oxidation [mutant phenotype: PMID 7628449]
Other statements:
- MDH3 (located in peroxisomal matrix) [direct assay: PMID 8824293]
- MDH3 (located in peroxisome) [direct assay: PMID 1447211]
- MDH3 (located in peroxisome) [direct assay: PMID 7628449]